Ortholog: 2-epi-5-epi-valiolone epimerase
KEGG ortholog K20431
Symbol: cetB, valD
EC: 5.1.3.33

Reactions catalysed:
2-epi-5-epi-Valiolone <=> 5-epi-Valiolone (R11079)

Pathways:
Acarbose and validamycin biosynthesis (map00525)
Metabolic pathways (map01100)
Biosynthesis of secondary metabolites (map01110)

Modules:
Validamycin A biosynthesis, sedoheptulopyranose-7P => validamycin A (M00815)

Functional classification:
Enzymes > 5. Isomerases > 5.1  Racemases and epimerases > 5.1.3  Acting on carbohydrates and derivatives > 5.1.3.33  2-epi-5-epi-valiolone epimerase

Cross-references:
COG: COG0346

References:
Xu H et al. Alternative epimerization in C(7)N-aminocyclitol biosynthesis is catalyzed by ValD, a large protein of the vicinal oxygen chelate superfamily. Chem Biol 16:567-76 (2009) doi:10.1016/j.chembiol.2009.04.006
Wu X et al. Biosynthetic gene cluster of cetoniacytone A, an unusual aminocyclitol from the endosymbiotic Bacterium Actinomyces sp. Lu 9419. Chembiochem 10:304-14 (2009) doi:10.1002/cbic.200800527
